ModelSEED biochemistry: compounds

okenane (cpd33311): formula C40H74, charge 0, mass 555.025; SMILES Cc1ccc(CCC(C)CCCC(C)CCCCC(C)CCCC(C)CCCC(C)CCCC(C)C)c(C)c1C; InChIKey SRAMWFMBIKLRNA-UHFFFAOYSA-N; MetaCyc CPD-17311
reduced coenzyme F420-4 (cpd33313): formula C39H46N7O24P, charge -6, mass 1027.799; SMILES C[C@H](OP(=O)([O-])OC[C@@H](O)[C@@H](O)[C@@H](O)CN1c2cc(O)ccc2Cc2c1[nH]c(=O)[nH]c2=O)C(=O)N[C@@H](CCC(=O)N[C@@H](CCC(=O)N[C@@H](CCC(=O)N[C@@H](CCC(=O)[O-])C(=O)[O-])C(=O)[O-])C(=O)[O-])C(=O)[O-]; InChIKey OXPQDWMEOZNBJB-DKJXVAHLSA-H; synonyms reduced factor 420-4; reduced factor F420-4; MetaCyc CPD-19648
(2Z,4E)-5-[1-hydroxy-2-(hydroxymethyl)-6,6-dimethyl-4-oxocyclohex-2-en-1-yl]-3-methylpenta-2,4-dienoic acid (cpd33314): formula C15H19O5, charge -1, mass 279.312; SMILES CC(=C/C(=O)[O-])/C=C/[C@@]1(O)C(CO)=CC(=O)CC1(C)C; InChIKey ZGHRCSAIMSBFLK-IQSISOBESA-M; synonyms 7'-hydroxyabscisate; 7'-hydroxyabscisic acid; nigellic acid; MetaCyc CPD-17688; reaction: O2 + (-)-ABA + Reduced flavin <=> H2O + H+ + Flavin + (2Z,4E)-5-[1-hydroxy-2-(hydroxymethyl)-6,6-dimethyl-4-oxocyclohex-2-en-1-yl]-3-methylpenta-2,4-dienoic acid (rxn46067)
2-methyladenine (cpd33316): formula C6H7N5, charge 0, mass 149.155; SMILES Cc1nc(N)c2[nH]cnc2n1; InChIKey SMADWRYCYBUIKH-UHFFFAOYSA-N; MetaCyc CPD-18323; reaction: Nicotinate ribonucleotide + 2-methyladenine <=> H+ + Niacin + 2-methyladenine ribotide phosphate (rxn45902)
(8Z,11Z,14Z,17Z)-3-hydroxy-eicosatetraenoate (cpd33317): formula C20H31O3, charge -1, mass 319.463; SMILES CC/C=C\C/C=C\C/C=C\C/C=C\CCCCC(O)CC(=O)[O-]; InChIKey SDEPKUVZMZGGBW-LTKCOYKYSA-M; synonyms (8Z,11Z,14Z,17Z)-3-hydroxy-eicosatetraenoic acid; (8Z,11Z,14Z,17Z)-3-hydroxy-icosa-8,11,14,17-tetraenoate; 3-hydroxy-eicosatetraenoate; 3-hydroxy-icosatetraenoate; MetaCyc CPD-17267
(1R,2R,3S,4S,5R,6S)-2,3,5-trihydroxy-6-(hydroxymethyl)-4-{[(1S,4R,5S,6S)-4,5,6-trihydroxy-3-(hydroxymethyl)cyclohex-2-en-1-yl]amino}cyclohexyl beta-D-glucopyranoside (cpd33318): formula C20H35NO14, charge 0, mass 514.503; SMILES OCC1=C[C@H](N[C@@H]2[C@H](O)[C@@H](O)[C@H](O[C@@H]3O[C@H](CO)[C@@H](O)[C@H](O)[C@H]3O)[C@@H](CO)[C@H]2O)[C@H](O)[C@@H](O)[C@@H]1O; InChIKey QYKWCMVFBWGYRE-XROCGEGMSA-N; synonyms Antibiotic T-7545-B; T-7545-B; Val-B; validamycin B; MetaCyc CPD-18790; ChEBI 90868; reaction: O2 + 2-Oxoglutarate + Valimon => CO2 + Succinate + H+ + (1R,2R,3S,4S,5R,6S)-2,3,5-trihydroxy-6-(hydroxymethyl)-4-{[(1S,4R,5S,6S)-4,5,6-trihydroxy-3-(hydroxymethyl)cyclohex-2-en-1-yl]amino}cyclohexyl beta-D-glucopyranoside (rxn41049)
3'-(3-Hydroxyphenyl)-4-methylspiro[1,4-benzodiazepine-3,2'-oxirane]-2,5(1H,4H)-dione (cpd33319): formula C17H14N2O4, charge 0, mass 310.309; SMILES CN1C(=O)c2ccccc2NC(=O)C12OC2c1cccc(O)c1; InChIKey BDDNYDPRCCDQQJ-UHFFFAOYSA-N; synonyms cyclopenol; MetaCyc CPD-18377
alpha-L-xylopyranose (cpd33320): formula C5H10O5, charge 0, mass 150.131; SMILES O[C@H]1[C@H](O)[C@@H](O)CO[C@H]1O; InChIKey SRBFZHDQGSBBOR-SKNVOMKLSA-N; MetaCyc CPD-21258
UDP-aravonose (cpd33321): formula C19H24N3O19P2, charge -3, mass 660.355; SMILES O=C(CCC(=O)C(=O)[O-])N[C@H]1CO[C@H](OP(=O)([O-])OP(=O)([O-])OC[C@H]2O[C@@H](n3ccc(=O)[nH]c3=O)[C@H](O)[C@@H]2O)[C@H](O)[C@H]1O; InChIKey DLGCWDASRUJGOT-FOSRMHLYSA-K; MetaCyc CPD-19699; reaction: ATP + 2-Oxoglutarate + UDP-L-Ara4N <=> ADP + Phosphate + H+ + UDP-aravonose (rxn42429)
iso-arabidopyl alcohol (cpd33323): formula C9H7O5, charge -1, mass 195.151; SMILES O=C([O-])c1ccc(/C=C/CO)c(=O)o1; InChIKey ZHVDMMGTPDSABS-OWOJBTEDSA-M; MetaCyc CPD-18134; reaction: H+ + NADH-P-OR-NOP + iso-arabidopaldehyde <=> NAD-P-OR-NOP + iso-arabidopyl alcohol (rxn44134)
22H-bilin (cpd33324): formula C19H15N4, charge 1, mass 298.346; SMILES C1=C/C(=C\C2=NC(=C/c3ccc(/C=C4\C=CC=[NH+]4)[nH]3)/C=C2)N=C1; InChIKey PPRBOEHFGAHFGC-XPFFCHIZSA-O; MetaCyc CPD-17229
ambiguine K (cpd33325): formula C26H29ClN2O, charge 0, mass 420.981; SMILES [C-]#[N+][C@]12C=CC(C)(C)c3[nH]c4cccc5c4c3[C@]1(O)[C@H](C[C@@H](Cl)[C@]2(C)C=C)C5(C)C; InChIKey RSUTYZFOFIAHFY-OWINPNOJSA-N; MetaCyc CPD-20783; reaction: O2 + 2-Oxoglutarate + H+ + Cl- + ambiguine L => H2O + CO2 + Succinate + ambiguine K (rxn41974)
cyanidin O-O-[6-O-(6-O-sinapoyl-beta-D-glucosyl)-2-O-beta-D-xylosyl-beta-D-galactoside] (cpd33326): formula C43H47O24, charge -1, mass 947.83; SMILES COc1cc(C=CC(=O)OC[C@H]2O[C@@H](OC[C@H]3O[C@H](Oc4cc5c(=O)[cH-]c(=O)cc-5oc4-c4ccc(O)c(O)c4)[C@H](O[C@@H]4OC[C@@H](O)[C@H](O)[C@H]4O)[C@@H](O)[C@H]3O)[C@H](O)[C@@H](O)[C@@H]2O)cc(OC)c1O; InChIKey LMAXJAPRQQJUFA-USSJAFKOSA-N; synonyms cyanidin 3-O-[6-O-sinapoyl-beta-D-glucosyl-(1->6)]-[beta-D-xylosyl-(1->2)]-beta-D-galactoside; MetaCyc CPD-16528; reaction: 1-O-Sinapoyl-beta-D-glucose + cyanidin 3-O-(6-O-beta-D-glucosyl-2-O-beta-D-xylosyl-beta-D-galactoside) <=> D-Glucose + H+ + cyanidin O-O-[6-O-(6-O-sinapoyl-beta-D-glucosyl)-2-O-beta-D-xylosyl-beta-D-galactoside] (rxn46051)
delphinidin 3-O-[2"-O-(xylosyl)] glucoside (cpd33327): formula C26H27O16, charge -1, mass 595.49; SMILES O=C1C=C(C2=C(O[C@@H]3O[C@H](CO)[C@@H](O)[C@H](O)[C@H]3O[C@@H]3OC[C@@H](O)[C@H](O)[C@H]3O)Cc3c(O)cc(O)cc3O2)[CH-]C(=O)C1=O; InChIKey YAJGDLYFHRWBLD-AFAGGVQESA-N; synonyms delphinidin 3-O-beta-D-sambubioside; delphinidin 3-sambubioside; MetaCyc CPD-18092; reaction: UDP-xylose + Mirtillin <=> UDP + 2 H+ + delphinidin 3-O-[2"-O-(xylosyl)] glucoside (rxn43832)
isopropyl-beta-D-thioglucopyranoside (cpd33331): formula C9H18O5S, charge 0, mass 238.298; SMILES CC(C)S[C@@H]1O[C@H](CO)[C@@H](O)[C@H](O)[C@H]1O; InChIKey BPHPUYQFMNQIOC-ZEBDFXRSSA-N; synonyms octylthioglucoside; MetaCyc CPD-19576
apo-10'-lycopenal (cpd33332): formula C27H36O, charge 0, mass 376.581; SMILES CC(C)=CCC/C(C)=C/C=C/C(C)=C/C=C/C(C)=C/C=C/C=C(C)/C=C/C=O; InChIKey IVMLONFHZYZDNZ-XILPBBIVSA-N; MetaCyc CPD-21148
14-apo-arabidiol (cpd33333): formula C19H32O2, charge 0, mass 292.461; SMILES CC(=O)[C@@H]1CC[C@H]2[C@@]1(C)CC[C@H]1C(C)(C)[C@@H](O)CC[C@]21C; InChIKey XVVLVNIOQHUWFO-USOAJAOKSA-N; MetaCyc CPD-21324; reaction: O2 + Reduced flavin + Arabidiol <=> 2 H2O + H+ + Flavin + (3E)-4,8-dimethyl-1,3,7-nonatriene + 14-apo-arabidiol (rxn45130)
S-(4-nitrobenzyl)-L-cysteinylglycine (cpd33335): formula C12H15N3O5S, charge 0, mass 313.328; SMILES [NH3+][C@@H](CSCc1ccc([N+](=O)[O-])cc1)C(=O)NCC(=O)[O-]; InChIKey VGLAKOFUCVFYSO-JTQLQIEISA-N; MetaCyc CPD-21201; reaction: H2O + S-(4-nitrobenzyl)-glutatione <=> L-Glutamate + S-(4-nitrobenzyl)-L-cysteinylglycine (rxn40832)
fusicoccin P aglycon (cpd33339): formula C21H34O4, charge 0, mass 350.497; SMILES COC[C@H]1CC[C@@H]2/C1=C\[C@]1(C)C(=C(C(C)C)C[C@@H]1O)[C@@H](O)[C@H](O)[C@@H]2C; InChIKey YZZBBYUVOSVRJT-KFPAJSSTSA-N; MetaCyc CPD-16842
tetrahydrobisanhydrobacterioruberin (cpd33342): formula C50H76O2, charge 0, mass 709.149; SMILES CC(C)=CC[C@@H](CC/C(C)=C/C=C/C(C)=C/C=C/C(C)=C/C=C/C=C(C)/C=C/C=C(C)/C=C/C=C(\C)CC[C@H](CC=C(C)C)C(C)(C)O)C(C)(C)O; InChIKey YDHWOAQKEXVUAU-DRYHAIIPSA-N; MetaCyc CPD-20663
cobalt(II) nitrate hexahydrate (cpd33343): MetaCyc CPD-19638
sucrose-2-(2-methyl)butyrate (cpd33345): formula C17H30O12, charge 0, mass 426.417; SMILES CCC(C)C(=O)O[C@H]1[C@@H](O[C@]2(CO)O[C@H](CO)[C@@H](O)[C@@H]2O)O[C@H](CO)[C@@H](O)[C@@H]1O; InChIKey HMBUYSQABZZMTG-FZWVNJJQSA-N; synonyms 2-(2-methyl)butanoyl-sucrose; MetaCyc CPD-20286
18-hydroxylinoleic acid (cpd33346): formula C18H31O3, charge -1, mass 295.441; SMILES O=C([O-])CCCCCCC/C=C\C/C=C\CCCCCO; InChIKey KPBOLLJJMHIJPH-PQZOIKATSA-M; synonyms (9Z,12Z)-18-hydroxyoctadeca-9,12-dienoate; 18-hydroxy-(9Z,12Z)-octadecadienoate; 18-hydroxylinoleoate; omega-hydroxylinoleoate; MetaCyc CPD-17376; ChEBI 132029; reaction: O2 + Linoleate + reduced [NADPH--hemoprotein reductase] <=> H2O + H+ + 18-hydroxylinoleic acid + oxidized [NADPH--hemoprotein reductase] (rxn54895)
(+)-orobanchyl acetate (cpd33349): formula C21H24O7, charge 0, mass 388.416; SMILES CC(=O)O[C@@H]1C2=C([C@H]3OC(=O)/C(=C/O[C@H]4C=C(C)C(=O)O4)[C@@H]13)C(C)(C)CCC2; InChIKey DLRIUVHQJRZTMZ-CQMYTRALSA-N; MetaCyc CPD-14658
2-hydroxy-3-methyl-valeric acid (cpd33351): formula C6H11O3, charge -1, mass 131.151; SMILES CCC(C)[C@@H](O)C(=O)[O-]; InChIKey RILPIWOPNGRASR-BRJRFNKRSA-M; synonyms (2R)-2-hydroxy-4-methylpentanoic acid; (R)-2-hydroxy-3-methylpentanoate; (R)-2-hydroxy-4-methylpentanoic acid; (R)-2-hydroxy-4-methylvaleric acid; (R)-2-hydroxyisocaproic acid; (R)-leucic acid; 2-hydroxy-4-methyl-D-valeric acid; 2-hydroxyisocaproic acid; MetaCyc CPD-17912; reaction: ATP + ACP + 2-hydroxy-3-methyl-valeric acid <=> PPi + AMP + H+ + CPD-17916 (rxn44008)
fugu poison (cpd33355): formula C11H19N3O8, charge 0, mass 321.286; SMILES NC1N[C@H](O)[C@H]2[C@H]3O[C@]4(O)O[C@@H]([C@@H](O)[C@@]2(N1)[C@@H]4O)[C@]3(O)CO; InChIKey HZLBDRFVPYUGBX-KNPFYUDBSA-N; synonyms maculotoxin; spheroidine; tarichatoxin; tetrodontoxin; tetrodotoxin; MetaCyc CPD-19561
dTDP-4-acetyl-3-dimethylamino-3,6-dideoxy-alpha-D-galactopyranose (cpd33356): formula C20H32N3O15P2, charge -1, mass 616.431; SMILES CC(=O)O[C@@H]1[C@H]([NH+](C)C)[C@@H](O)[C@@H](OP(=O)([O-])OP(=O)([O-])OC[C@H]2O[C@@H](n3cc(C)c(=O)[nH]c3=O)C[C@@H]2O)O[C@@H]1C; InChIKey ADNGTFRCJRMOCO-MDZHJPSKSA-M; synonyms dTDP-4-acetyl-D-ravidosamine; dTDP-4-acetyl-alpha-D-ravidosamine; MetaCyc CPD-18164; reaction: Acetyl-CoA + dTDP-3-dimethylamino-3,6-dideoxy-alpha-D-galactopyranose <=> CoA + dTDP-4-acetyl-3-dimethylamino-3,6-dideoxy-alpha-D-galactopyranose (rxn47759)
1-hexadecanesulfonyl fluoride (cpd33357): formula C16H33FO2S, charge 0, mass 308.494; SMILES CCCCCCCCCCCCCCCCS(=O)(=O)F; InChIKey QIVFMUVBIHIZAM-UHFFFAOYSA-N; synonyms hexadecane-1-sulfonyl fluoride; hexadecanesulfonyl fluoride; MetaCyc CPD-20862
(2S)-(-)-2,5-dimethyl-4-methoxy-3(2H)-furanone (cpd33358): formula C7H10O3, charge 0, mass 142.154; SMILES COC1=C(C)O[C@@H](C)C1=O; InChIKey SIMKGHMLPVDSJE-BYPYZUCNSA-N; synonyms (2S)-(-)-mesifurane; MetaCyc CPD-20128
beta-L-sorbofuranose 1-phosphate (cpd33361): formula C6H11O9P, charge -2, mass 258.121; SMILES O=P([O-])([O-])OC[C@]1(O)O[C@@H](CO)[C@@H](O)[C@@H]1O; InChIKey RHKKZBWRNHGJEZ-FSIIMWSLSA-L; synonyms beta-L-sorbofuranose-1-P; MetaCyc CPD-16159; reaction: H+ [inside] + PTSH-PHOSPHORYLATED [inside] + beta-L-sorbofuranose [outside] <=> Protein-Histidines [inside] + beta-L-sorbofuranose 1-phosphate [inside] (rxn43691)
(1'R)-averantin (cpd33362): formula C20H20O7, charge 0, mass 370.358; SMILES CCCCC[C@@H](O)c1c(O)cc2c(c1O)C(=O)c1c(O)cc(O)cc1C2=O; InChIKey WGPOPPKSQRZUTP-GFCCVEGCSA-N; synonyms 1,3,6,8-tetrahydroxy-[(1R)-2-hydroxyhexyl]-9,10-anthraquinone; MetaCyc CPD-21294
3,5-cis-tetradecadienoyl-CoA (cpd33363): MetaCyc CPD0-2625
6-hydroxyuridine 5'-phosphate (cpd33365): formula C9H11N2O10P, charge -2, mass 338.167; SMILES O=c1cc(O)[nH]c(=O)n1[C@@H]1O[C@@H](COP(=O)([O-])[O-])[C@H](O)[C@H]1O; InChIKey KKXSPOMSZXMGKH-YHSFNTFWSA-L; MetaCyc CPD-19178
N-[(2S)-3-{[(2E)-4-amino-4-oxobut-2-enoyl]amino}-2-methylpropanoyl]-L-leucine (cpd33366): formula C13H22N4O5, charge 0, mass 314.341; SMILES CC(C)C[C@H](NC(=O)[C@@H]([NH3+])CNC(=O)/C=C/C(N)=O)C(=O)[O-]; InChIKey MJPKMDAPFRGJGV-FBFNWGNUSA-N; synonyms (2S)-2-{[(2S)-3-{[(2E)-4-amino-4-oxobut-2-enoyl]amino}-2-azaniumylpropanoyl]amino}-4-methylpentanoate; dapdiamide C; MetaCyc CPD-17541; ChEBI 84322; reaction: ATP + L-Leucine + 3-{[(2E)-4-amino-4-oxobut-2-enoyl]amino}-L-alanine <=> ADP + Phosphate + H+ + N-[(2S)-3-{[(2E)-4-amino-4-oxobut-2-enoyl]amino}-2-methylpropanoyl]-L-leucine (rxn40843)
tirandamycin C2 (cpd33367): formula C22H28NO6, charge -1, mass 403.474; SMILES CC1=C[C@@H](O)C2OC1(C)O[C@H]([C@H](C)/C=C(C)/C=C/C([O-])=C1\C(=O)CNC1=O)[C@H]2C; InChIKey ADEAEUKXVJOXIM-AOYOPVBSSA-M; MetaCyc CPD-18220
betulanonaprenol (cpd33370): formula C45H74O, charge 0, mass 631.079; SMILES CC(C)=CCC/C(C)=C/CC/C(C)=C/CC/C(C)=C/CC/C(C)=C/CC/C(C)=C/CC/C(C)=C/CC/C(C)=C/CC/C(C)=C/CO; InChIKey AFPLNGZPBSKHHQ-MEGGAXOGSA-N; synonyms nonaisoprenol; solanesol; MetaCyc CPD-21339